Reaction: H2O + Blasticidin S <-> NH3 + Deaminohydroxyblasticidin S (SABIO-RK)
Pathways: Nitrogen metabolism
KEGG Reaction: R03800